Reaction: NADH + H+ + Lipoate <-> NAD+ + Dihydrolipoate (SABIO-RK)

Homo sapiens: dihydrolipoyl dehydrogenase (EC 1.8.1.4), DLD (P09622). Source: Lipoamide dehydrogenase from human liver (PMID 4289186).
  - Lipoate + NADH + H+ => Dihydrolipoate + NAD+; tissue liver; rate law Michaelis-Menten; pH 6, 25 °C; concentration(Lipoate) 0 to 0.0004 M, concentration(unknown compound) 0.000575 mg/ml, Km(Lipoate) 0.00081 M, kcat 25 s^-1, concentration(NAD+) 0.0001 M, concentration(NADH) 0.0001 M
Rattus norvegicus: dihydrolipoyl dehydrogenase (EC 1.8.1.4), Dld (Q6P6R2). Source: Intracellular distribution and biosynthesis of lipoamide dehydrogenase in rat liver (PMID 6896050).
  - H+ + Lipoate + NADH => Dihydrolipoate + NAD+; tissue liver; pH 5.65, 22 °C; concentration(NAD+) 0.0001 M, concentration(NADH) 0.0001 M, Km(Lipoate) 0.002 M, concentration(Lipoate) 0 to 0.000667 M
Sus scrofa: dihydrolipoyl dehydrogenase (EC 1.8.1.4).
  - NADH + H+ + Lipoate => NAD+ + Dihydrolipoate; rate law Sequential; 30 °C; Km(NADH) 8.7e-06 ± 3.3e-07 M, concentration(Lipoate) 0 to 0.01 M, Km(Lipoate) 0.0065 ± 0.00015 M, Vmax 0.0009333 ± 2.667e-05 mol s^-1 g^-1, concentration(NADH) 5e-06 to 5e-05 M, concentration(unknown compound) 0.008 mg/ml